Pathway figure: Unfolded Protein Response as a Guardian of the Secretory Pathway
Paper: The Unfolded Protein Response as a Guardian of the Secretory Pathway. Toni Radanović, et al. Cells. 2021 Nov;10(11):2965. PMC8616143, F2

Caption: Three models of how IRE1α might sense ER stress. Currently, three models of IRE1α activation by unfolded proteins are being discussed. (A) The ‘competition’ or ‘chaperone inhibition’ model attributes a more passive role to the UPR transducer IRE1α and suggests that BiP acts as the true sensor of ER stress. The chaperone BiP associates dynamically with IRE1α molecules in the absence of stress and counteracts the intrinsic tendency of IRE1α to dimerize/oligomerize. Upon ER stress BiP associates with unfolded/misfolded proteins, thereby dissociating from IRE1α and enabling its dimerization and activation. (B) The ‘allosteric’ model suggests that BiP’s nucleotide binding domain (NBD) associates with IRE1α to sterically block its dimerization/oligomerization. The accumulation of unfolded/misfolded proteins in the lumen of the ER is sensed by BiP’s substrate binding domain (SBD). The binding of unfolded proteins to the open SBD induces a conformational change in BiP and the dissociation from IRE1α. (C) The ‘direct’ model suggests a direct binding of unfolded/misfolded proteins to the ER-luminal domain of IRE1α. Unfolded proteins are thought to bind to peptide-binding pockets across the dimer interface of IRE1α’s ER-luminal domain. Unfolded proteins stabilize dimeric and oligomeric assemblies of IRE1α, and therefore serve as activating ligands triggering the UPR.
